sucrose-3-isobutanoyl-4-isovaleroyl-3'-isovalerate (cpd35714) in ModelSEED biochemistry

formula C26H44O14, charge 0, mass 580.625; SMILES CC(C)CC(=O)O[C@H]1[C@H](OC(=O)C(C)C)[C@@H](O)[C@@H](O[C@]2(CO)O[C@H](CO)[C@@H](O)[C@@H]2OC(=O)CC(C)C)O[C@@H]1CO; InChIKey ILXHRXMLJGQOQV-NTOMXLCZSA-N

Synonyms: 3-isobutanoyl-3',4-di(3-methylbutanoyl)sucrose; 3-isobutanoyl-3',4-di(isovaleryl)sucrose

MetaCyc CPD-19054

Formed in:
- Isovaleryl-CoA + sucrose-3-isobutanoyl-4-isovalerate <=> CoA + sucrose-3-isobutanoyl-4-isovaleroyl-3'-isovalerate (rxn60363)
Consumed in:
- Acetyl-CoA + sucrose-3-isobutanoyl-4-isovaleroyl-3'-isovalerate <=> CoA + sucrose-2-acetyl-3-isobutanoyl-4-isovaleroyl-3'-isovalerate (rxn59401)